Pathway figure: Sphingolipids as targets for treatment of fungal infections
Paper: PMC5558548
Candidate Homo sapiens genes, from OCR of the figure and alias matching: KDR, PC, TH, SMS, CERK, CER1, MIP
